# m10 metallopeptidase
Organism: Homo sapiens
Source: OmniPath, functional category of intercellular communication
Parent category: cell surface peptidase

Members (5):
- MMP15, MMP16, MMP17, MMP24, MMP25